Ligand: Scgb3a2
Organism: Mus musculus
Protein name: Secretoglobin family 3A member 2

Receptors in cell-cell communication lists:
Marco (Macrophage receptor MARCO): listed by Baccin 2020, Cain 2020, CellChatDB v2, ConnectomeDB2025, LIANA mouse consensus, OmniPath ligrecextra, Skelly 2018; UGRP1 signalling; secreted signaling; inferred from the human pair; secreted ligand; curators' verdict: not expressed; PMID 12847263
Sdc1 (Syndecan-1): listed by ConnectomeDB2025; PMID 30526845